betaestacins biosynthetic gene cluster (FunBGCs FBGC00420)

Organism: Colletotrichum orbiculare MAFF 240422
Core enzymes: chimeric TS

Genes, in cluster order
- btcA (Cob_v004818; TDZ21940.1; 712 aa, -): terpene synthase BtcA
- btcC (Cob_v004819; TDZ22090.1; 507 aa, -): cytochrome P450 monooxygenase BtcC
- btcE (Cob_v004820; TDZ21876.1; 321 aa, +): hypothetical protein BtcE
- btcB (Cob_v004821; TDZ21877.1; 534 aa, -): cytochrome P450 monooxygenase BtcB
- btcF (Cob_v004821; TDZ21877.1; 458 aa, -): hypothetical protein BtcF
- btcG (Cob_v004822; TDZ21874.1; 486 aa, +): major facilitator superfamily transporter BtcG
- btcH (430 aa, +): HAD-like hydrolase BtcH
- btcI (Cob_v004823; TDZ21875.1; 508 aa, +): cytochrome P450 monooxygenase BtcI
- btcD (Cob_v004823; TDZ21875.1; 387 aa, +): 2OG-Fe(II)-dependent dioxygenase BtcD

References: doi:10.1016/j.tetlet.2018.02.022